Organism: Shewanellaceae
Source: RegPrecise 3
Regulator type: RNA regulatory element
Genomes: Shewanella sp MR-4 (10 genes); Shewanella sp MR-7 (10 genes); Shewanella sp ANA-3 (10 genes); Shewanella oneidensis MR-1 (10 genes); Shewanella piezotolerans WP3 (11 genes); Shewanella denitrificans OS217 (10 genes); Shewanella frigidimarina NCIMB 400 (10 genes); Shewanella putrefaciens CN-32 (10 genes); Shewanella loihica PV-4 (10 genes); Shewanella baltica OS155 (4 genes); Shewanella amazonensis SB2B (10 genes); Shewanella sp W3-18-1 (10 genes); Shewanella woodyi ATCC 51908 (10 genes); Shewanella pealeana ATCC 700345 (10 genes); Shewanella sediminis HAW-EB3 (10 genes); Shewanella halifaxensis HAW-EB4 (10 genes)

Regulated gene orthologs, most conserved first:
- omp_thi (predicted thiamin-specific outer membrane transporter, TonB-dependent): 16 of 16 genomes (Shewmr4_2310, Shewmr7_2380, Shewana3_2500, SO_2715, swp_2907, Sden_2321, Sfri_1526, Sputcn32_1660, Shew_1735, Sbal_1802, Sama_1451, Sputw3181_2365, Swoo_1886, Spea_1828, Ssed_2752, Shal_2461)
- ykoF (Thiamin/hydroxymethyl pyrimidine-binding YkoF, putative): 16 of 16 genomes (Shewmr4_2309, Shewmr7_2379, Shewana3_2499, SO_2714, swp_2906, Sden_2320, Sfri_1527, Sputcn32_1661, Shew_1736, Sbal_1803, Sama_1452, Sputw3181_2364, Swoo_1887, Spea_1829, Ssed_2751, Shal_2460)
- pnuT (Predicted thiamin transporter PnuT): 16 of 16 genomes (Shewmr4_2308, Shewmr7_2378, Shewana3_2498, SO_2713, swp_2905, Sden_2319, Sfri_1528, Sputcn32_1662, Shew_1737, Sbal_1804, Sama_1453, Sputw3181_2363, Swoo_1888, Spea_1830, Ssed_2750, Shal_2459)
- thiK (predicted thiamine kinase, aminoglycoside phosphotransferase family): 16 of 16 genomes (Shewmr4_2307, Shewmr7_2377, Shewana3_2497, SO_2712, swp_2904, Sden_2318, Sfri_1529, Sputcn32_1663, Shew_1738, Sbal_1805, Sama_1454, Sputw3181_2362, Swoo_1889, Spea_1831, Ssed_2749, Shal_2458)
- thiC (Phosphomethylpyrimidine synthase): 15 of 16 genomes (Shewmr4_1881, Shewmr7_2097, Shewana3_1936, SO_2445, swp_2330, Sden_1770, Sfri_2201, Sputcn32_1922, Shew_2096, Sama_1860, Sputw3181_2086, Swoo_2592, Spea_2383, Ssed_2013, Shal_1900)
- thiDE (Phosphomethylpyrimidine kinase (EC 2.7.4.7) / Thiamin-phosphate pyrophosphorylase (EC 2.5.1.3)): 15 of 16 genomes (Shewmr4_1882, Shewmr7_2096, Shewana3_1937, SO_2444, swp_2331, Sden_1771, Sfri_2200, Sputcn32_1923, Shew_2095, Sama_1859, Sputw3181_2085, Swoo_2591, Spea_2382, Ssed_2014, Shal_1901)
- thiF (Sulfur carrier protein adenylyltransferase ThiF): 15 of 16 genomes (Shewmr4_1883, Shewmr7_2095, Shewana3_1938, SO_2443, swp_2332, Sden_1772, Sfri_2199, Sputcn32_1924, Shew_2094, Sama_1858, Sputw3181_2084, Swoo_2590, Spea_2381, Ssed_2015, Shal_1902)
- thiS (Sulfur carrier protein ThiS): 15 of 16 genomes (Shewmr4_1884, Shewmr7_2094, Shewana3_1939, SO_2442, swp_2334, Sden_1773, Sfri_2198, Sputcn32_1925, Shew_2093, Sama_1857, Sputw3181_2083, Swoo_2589, Spea_2380, Ssed_2016, Shal_1903)
- thiG (Thiazole synthase): 15 of 16 genomes (Shewmr4_1885, Shewmr7_2093, Shewana3_1940, SO_2441, swp_2335, Sden_1774, Sfri_2197, Sputcn32_1926, Shew_2092, Sama_1856, Sputw3181_2082, Swoo_2588, Spea_2379, Ssed_2017, Shal_1904)
- thiH (2-iminoacetate synthase (EC 1.3.99.n2)): 15 of 16 genomes (Shewmr4_1886, Shewmr7_2092, Shewana3_1941, SO_2440, swp_2336, Sden_1775, Sfri_2196, Sputcn32_1927, Shew_2091, Sama_1855, Sputw3181_2081, Swoo_2587, Spea_2378, Ssed_2018, Shal_1905)

Regulog: TPP - Shewanellaceae
Biological process: Thiamine biosynthesis
Effector: Thiamine pyrophosphate
Regulator family: RF00059
